SERBP1 (SERPINE1 mRNA binding protein 1)
Signalling relations curated in SPIKE. Organism: Homo sapiens.

- Member of: SREBPs (family)
- Upstream: INSIG1 inhibits (-) SERBP1 by physical interaction [Yuan 2009, PMID 18786561]
- Upstream: FBXW7 inhibits (-) SERBP1 by ubiquitination [Tan 2008, PMID 18541364]
- Interacts with: FXYD3 (Y2H) [PMID 16169070, 17145710]; CHD3 (Y2H) [PMID 16169070, 17145710]; VIM (Y2H) [PMID 16169070, 17145710]